Curated chemical-gene interactions, Comparative Toxicogenomics Database
Organism: Mus musculus

Interactions in context:
- [APP protein mutant form co-treated with PSEN1 protein mutant form] results in decreased abundance of the compound (PMID 39172838)
- IDO1 protein affects the reaction [[APP protein mutant form co-treated with PSEN1 protein mutant form] results in decreased abundance of the compound] (PMID 39172838)
- PF-06840003 inhibits the reaction [[APP protein mutant form co-treated with PSEN1 protein mutant form] results in decreased abundance of the compound] (PMID 39172838)
- IDH2 protein mutant form results in decreased abundance of the compound (PMID 27469509)
- Triazines inhibits the reaction [IDH2 protein mutant form results in decreased abundance of the compound] (PMID 27469509)
- [[NR1H4 protein co-treated with Dietary Fats] results in increased susceptibility to caffeic acid phenethyl ester] which results in increased abundance of the compound (PMID 28223344)

Effects on cell and tissue processes:
- [Doxorubicin affects malate metabolic process] which results in increased abundance of the compound, in Heart (PMID 36100043)
- [methylone results in increased malate metabolic process] which results in increased abundance of the compound, in Hepatocytes, Cells, Cultured (PMID 31494693)
- [N-Methyl-3,4-methylenedioxyamphetamine affects malate metabolic process] which results in decreased abundance of the compound, in Hepatocytes, Cells, Cultured (PMID 30255327)
- [methylone affects organic acid biosynthetic process] which results in increased abundance of the compound, in Hepatocytes, Cells, Cultured (PMID 31494693)
- Butylhydroxybutylnitrosamine inhibits the reaction [[Pyruvic Acid co-treated with the compound] results in increased positive regulation of mitochondrial ATP synthesis coupled electron transport], in Mitochondria, Liver (PMID 22095756)
- [Pyruvic Acid co-treated with the compound] results in increased positive regulation of mitochondrial ATP synthesis coupled electron transport, in Mitochondria, Liver (PMID 22095756)
- Butylhydroxybutylnitrosamine inhibits the reaction [[Pyruvic Acid co-treated with the compound] results in increased positive regulation of mitochondrial membrane potential], in Mitochondria, Liver (PMID 22095756)
- [Pyruvic Acid co-treated with the compound] results in increased positive regulation of mitochondrial membrane potential, in Mitochondria, Liver (PMID 22095756)
- Butylhydroxybutylnitrosamine promotes the reaction [[Pyruvic Acid co-treated with the compound] results in increased positive regulation of oxygen metabolic process], in Mitochondria, Liver (PMID 22095756)
- Butylhydroxybutylnitrosamine promotes the reaction [[[Pyruvic Acid co-treated with the compound] results in increased positive regulation of oxygen metabolic process] which results in increased reduction of Oxygen], in Mitochondria, Liver (PMID 22095756)
- [Pyruvic Acid co-treated with the compound] results in increased positive regulation of oxygen metabolic process, in Mitochondria, Liver (PMID 22095756)
- [[Pyruvic Acid co-treated with the compound] results in increased positive regulation of oxygen metabolic process] which results in increased reduction of Oxygen, in Mitochondria, Liver (PMID 22095756)
- [triptolide affects regulation of metabolic process] which results in increased abundance of the compound, in Liver (PMID 32835833)
- [aristolochic acid I affects regulation of primary metabolic process] which affects the abundance of the compound, in Testis (PMID 31009690)
- [diosbulbin B results in increased response to chemical] which results in increased abundance of the compound, in Liver (PMID 32148032)
- [1,3-butadiene affects tricarboxylic acid cycle] which results in increased abundance of the compound, in Lung (PMID 34648870)
- [beta-hexachlorocyclohexane affects tricarboxylic acid cycle] which results in decreased abundance of the compound, in Liver (PMID 28397872)
- [[Pyridostigmine Bromide co-treated with Permethrin] affects tricarboxylic acid cycle] which results in decreased abundance of the compound, in Brain (PMID 27984134)

Compound: malic acid (MeSH C030298)
